MNXR104454: Sphingomyelin synthase (cho)

Reaction: Diglyceride (MNXM162267) + Sphingomyelin betaine (MNXM162558) = N-acylsphingosine (MNXM726199) + Phosphatidylcholine (MNXM726694)
Not balanced or not checked.
Compounds:
- Diglyceride (MNXM162267; biggM:dag_cho)
- Sphingomyelin betaine (MNXM162558; biggM:sphmyln_cho)
- N-acylsphingosine (MNXM726199; biggM:crm_cho), C19H36NO3*, charge 0, SMILES [*]C(=O)N[C@@H](CO)[C@H](O)/C=C/CCCCCCCCCCCCC
- Phosphatidylcholine (MNXM726694; biggM:pchol_cho), C10H18NO8P*2, charge 0, SMILES [*]C(=O)OCC(COP(=O)([O-])OCC[N+](C)(C)C)OC([*])=O

The same reaction in each source database:
- BiGG SMS_cho (Sphingomyelin synthase (cho)): Diglyceride + Sphingomyelin betaine = N-acylsphingosine + Phosphatidylcholine
